SynGO synapse annotation of Slc6a1
Organism: Rattus norvegicus
Type: Gene Ontology causal activity model
Rationale: The paper quantitatively describes the distribution of GAT-1 and GAT-3 at the rat cortex using pre-embedding peroxidase labeling and postimbedding immunogold labeling. Figure 2: electron microscopy images of peroxidase-based immunoreactivity in preembedded material of cortical layers 2-3. In figure 2d axonal labeling is evident. Figure 2I quantifies the fraction of profiles where immunoreactivity was observed in axons or dendrites. Figure 4a-g expands this analysis . In a-f example images of immunoreactivity in axon terminals, perisynaptic astrocytic processes and post-synaptic elements are shown. In figure 4g a quantification of fraction of profiles where immunoreactivity was observed in the above-mentioned cellular compartments, with a further division into symmetric and asymmetric synapses. Table 1 presents the density of GAT-1 gold particles (following post-embedding immunogold EM) associated with the plasma membrane of axon terminals of symmetric synapses. Here, a quantification of the background is also given (immunogold labeling of the nuclear compartment), to demonstrate specificity of the labeling. Figure 5a-e present the analysis of post-embedding immunogold EM profiles where membrane-associated particles were visualized, and quantifies the distance from the active-zone. Taken together, the data supports a presynaptic localization of GAT-1 in the plasma membrane and membranous cellular compartments in the pre synapse. 1/7/2017 Pim - Based on the known transmembrane topology of the protein, the "integral component of ... membrane" term was chosen.. Experimental description: 'A quantitative analysis of cellular and synaptic localization of GAT-1 and GAT-3 in rat neocortex'. 'Animals and tissue preparation Adult male albino rats (200-225 g; n = 7; Sprague-Dawley, Charles River, Milan, Italy) were used.'

Annotated activities:
1. activity of Slc6a1 [PMID 24368619]
   occurs in: presynaptic membrane (part of GABA-ergic synapse (part of cerebral cortex)) [PMID 24368619]

Gene products: Slc6a1